Curated chemical-gene interactions, Comparative Toxicogenomics Database
Organism: organism not stated

The compound binds to protein:
- DRD2, HTR2A, HTR2C (PMID 12109911)

Compound: 6-methoxymianserin (MeSH C461657)
